SEED subsystem: Common Pathway For Synthesis of Aromatic Compounds (DAHP synthase to chorismate)

Functional roles, each with the reactions it catalyses.

2-keto-3-deoxy-D-arabino-heptulosonate-7-phosphate synthase I alpha (EC 2.5.1.54)
  rxn01332: H2O + Phosphoenolpyruvate + D-Erythrose4-phosphate => Phosphate + DAHP
2-keto-3-deoxy-D-arabino-heptulosonate-7-phosphate synthase I beta (EC 2.5.1.54)
  rxn01332: H2O + Phosphoenolpyruvate + D-Erythrose4-phosphate => Phosphate + DAHP
2-keto-3-deoxy-D-arabino-heptulosonate-7-phosphate synthase II (EC 2.5.1.54)
  rxn01332: H2O + Phosphoenolpyruvate + D-Erythrose4-phosphate => Phosphate + DAHP
3,7-dideoxy-D-threo-hepto-2, 6-diulosonate synthase (EC 4.2.3.-)
  rxn02212: DAHP => Phosphate + 5-Dehydroquinate
3-dehydroquinate synthase (EC 4.2.3.4)
  rxn02212: DAHP => Phosphate + 5-Dehydroquinate
3-dehydroquinate dehydratase I (EC 4.2.1.10)
  rxn02213: 5-Dehydroquinate <=> H2O + 3-Dehydroshikimate
3-dehydroquinate dehydratase II (EC 4.2.1.10)
  rxn02213: 5-Dehydroquinate <=> H2O + 3-Dehydroshikimate
Quinate/shikimate 5-dehydrogenase I delta (EC 1.1.1.25)
  rxn01740: NADP + Shikimate <=> NADPH + H+ + 3-Dehydroshikimate
Shikimate 5-dehydrogenase I alpha (EC 1.1.1.25)
  rxn01740: NADP + Shikimate <=> NADPH + H+ + 3-Dehydroshikimate
Shikimate 5-dehydrogenase I gamma (EC 1.1.1.25)
  rxn01740: NADP + Shikimate <=> NADPH + H+ + 3-Dehydroshikimate
Shikimate/quinate 5-dehydrogenase I beta (EC 1.1.1.282)
  rxn01740: NADP + Shikimate <=> NADPH + H+ + 3-Dehydroshikimate
Shikimate kinase I (EC 2.7.1.71)
  rxn01739: ATP + Shikimate <=> ADP + H+ + 3-phosphoshikimate
Shikimate kinase II (EC 2.7.1.71)
  rxn01739: ATP + Shikimate <=> ADP + H+ + 3-phosphoshikimate
5-Enolpyruvylshikimate-3-phosphate synthase (EC 2.5.1.19)
  rxn02476: Phosphoenolpyruvate + 3-phosphoshikimate <=> Phosphate + 5-O--1-Carboxyvinyl-3-phosphoshikimate
Chorismate synthase (EC 4.2.3.5)
  rxn01255: 5-O--1-Carboxyvinyl-3-phosphoshikimate => Phosphate + Chorismate
2-Keto-3-deoxy-D-manno-octulosonate-8-phosphate synthase (EC 2.5.1.55)
  rxn02331: H2O + Phosphoenolpyruvate + D-Arabinose5-phosphate => Phosphate + 3-Deoxy-D-manno-octulosonate8-phosphate

Class: Amino Acids and Derivatives > Aromatic amino acids and derivatives